CTP biosynthesis via de novo pathway in Histophilus somni (strain 129Pt) (Haemophilus somnus)

Class: Pyrimidine metabolism

Sub-pathway: UDP from UMP (UMPK route)
Step 1 of 1: Uridylate kinase, gene pyrH (HS_0987), UniProt Q0I378, EC 2.7.4.22
  UMP + ATP = UDP + ADP [RHEA:24400]
  Regulation: Allosterically activated by GTP. Inhibited by UTP.
  Location: Cytoplasm
  Evidence for the pathway: by sequence model

Sub-pathway: CTP from UDP
Step 2 of 2: CTP synthase, gene pyrG (HS_0552), UniProt Q0I200, EC 6.3.4.2
  UTP + L-glutamine + ATP + H2O = CTP + L-glutamate + ADP + phosphate + 2 H(+) [RHEA:26426]
  L-glutamine + H2O = L-glutamate + NH4(+) [RHEA:15889]
  UTP + NH4(+) + ATP = CTP + ADP + phosphate + 2 H(+) [RHEA:16597]
  Regulation: Allosterically activated by GTP, when glutamine is the substrate; GTP has no effect on the reaction when ammonia is the substrate. The allosteric effector GTP functions by stabilizing the protein conformation that binds the tetrahedral intermediate(s) formed during glutamine hydrolysis. Inhibited by the product CTP, via allosteric rather than competitive inhibition.
  Evidence for the pathway: by sequence model
